EC 2.1.1.45, thymidylate synthase (SABIO-RK enzyme)
Other names: 5,10-methylenetetrahydrofolate:dUMP C-methyltransferase; dTMP synthase; thymidylate synthetase; methylenetetrahydrofolate:dUMP C-methyltransferase; TMP synthetase
Class: Transferases > Transferring one-carbon groups > Methyltransferases

Reactions measured:
- 5,10-Methylenetetrahydrofolate + dUMP <-> dTMP + Dihydrofolate
- ATP + L-Glutamate + Dihydropteroate <-> ADP + Phosphate + Dihydrofolate
- 2-Mercaptoethanol + E-5-(2-Bromovinyl)-2'-deoxyuridine monophosphate <-> 1-(3-Hydroxy-4-hydroxymethyl-cyclopentyl)-5-[1,4]oxathian-2-yl-1H-pyrimidine-2,4-dione
- 1,4-Dithiothreitol + 5-Bromo-dUMP <-> dUMP + Oxidized dithiothreitol + Hydrobromic acid
- dCMP + 5,10-Methylenetetrahydrofolate <-> Dihydrofolate + 5-Methyldeoxycytidine 5'-phosphate
- 2 2-Mercaptoethanol + 5-Bromo-dUMP <-> Br- + dUMP + Hydroxyethyl disulfide
- 5,10-Methylenetetrahydrofolate + 2'-Deoxy-2'-fluorouridine-5'-monophosphate <-> Dihydrofolate + 2'-Deoxy-2'-fluorothymidine-5'-monophosphate